HDAC1: pathway-derived functional interactions
Reactome functional interaction network. Organism: Homo sapiens.

- HDAC1 acts on [activation, same complex, same reaction, shared input] CTBP1.
- HDAC1 acts on [activation, same complex, shared input] TLE1, TLE5.
- HDAC1 acts on [activation, shared input] NCOA3.
- HDAC1 acts on [activation] GLI3, HNF1A, TAF1A, TAF1B, TAF1C, TAF1D, TBP, UBTF.
- HDAC1 acts on [catalysis, same complex, shared input] STAT3.
- HDAC1 acts on and is acted on by [activation, catalysis, same complex, shared input] H3-3A, H3C1, H3C15, H4C1.
- HDAC1 acts on and is acted on by [activation, expression control] HNF4A.
- HDAC1 inhibits (-) [activation, inhibition] PRMT1.
- HDAC1 inhibits (-) [inhibition, same reaction] SNAI1.
- HDAC1 inhibits (-) [inhibition] GLI1, KAT6B, SNAI3, TP63, TP73.
- HDAC1 inhibits (-) and is acted on by [activation, expression control, inhibition, same complex, shared input] RXRA, SP1.
- HDAC1 inhibits (-) and is acted on by [activation, expression control, inhibition, shared input] EP300.
- HDAC1 inhibits (-) and is acted on by [activation, inhibition, same complex, same reaction, shared input] TFDP1.
- HDAC1 inhibits (-) and is acted on by [activation, inhibition, same complex, shared input] E2F1, EBF2, GATA1, HNRNPU, SMAD2, SMAD3, SMAD4, ZFPM1.
- HDAC1 inhibits (-) and is acted on by [activation, inhibition, same reaction] JUN, SNAI2.
- HDAC1 inhibits (-) and is acted on by [activation, inhibition, shared input] GATA3, MAML1, MAML2, NOTCH1.
- HDAC1 inhibits (-) and is acted on by [activation, inhibition] AR, ARRB2, ASH2L, ATF2, CITED1, DPY30, EGR1, FOS, KAT2B, KAT5, KMT2A, KMT2B, KMT2C, KMT2D, MAF1, PAX3, PPARG, PPARGC1A, RBBP5, SETD1A, SMO, SOX9, TP53, WDR5, WWTR1, ZBTB17, ZIC1.
- HDAC1 is acted on by [activation, catalysis, same complex, shared input] SUMO1.
- HDAC1 is acted on by [activation, catalysis, shared input] UBE2I.
- HDAC1 is acted on by [activation, inhibition] CREBBP.
- HDAC1 is acted on by [activation, same complex, same reaction, shared input] CTNNB1, TFDP2.
- HDAC1 is acted on by [activation, same complex, shared input] CBFB, E2F2, E2F3, MECP2, MITF, RBPJ, RUNX1, TRIM28.
- HDAC1 is acted on by [activation] CCNE1, NUP153, NUP210, PP7052, RANBP2, RANGAP1, SENP1, SMURF1.
- HDAC1 is acted on by [expression control, same complex, same reaction, shared input] HDAC2, TCF7L2.
- HDAC1 is acted on by [expression control, same complex, shared input] RARB.
- HDAC1 is acted on by [expression control, shared input] FOXA1.
- HDAC1 is acted on by [expression control] BHLHE40, E2F6, FOSL2, FOXA2, HNF4G, POU2F1, RELA.
- HDAC1 is functionally linked, without direction, to [activation, inhibition] CCND1, CCND2, CCND3, CDK4, CDK6.
- HDAC1 is functionally linked, without direction, to [predicted, same complex] EZH2, SUZ12.
- HDAC1 is functionally linked, without direction, to [same complex, same reaction, shared input] ARID4B, CHD3, CHD4, E2F4, E2F5, LEF1, MBD3, MTA1, MTA2, MTA3, RBBP4, RBBP7, RBL2, RCOR1, SAP18, SAP30, SAP30L, SUDS3, TCF7, TCF7L1, ZNF423.
- HDAC1 is functionally linked, without direction, to [same complex, same reaction] ARID4A, BRMS1, HMG20B, KDM1A, PHF21A, REST.
- HDAC1 is functionally linked, without direction, to [same complex, shared input] ACTB, ACTL6A, ARID1A, ARID1B, BAZ2A, BCL7A, BCL7B, BCL7C, C19ORF84, DNMT1, DNMT3A, DNMT3B, DNMT3L, DPF1, DPF2, DPF3, EHMT2, ERCC6, ESR1, FKBP3, FOXO1, GATAD2A, GATAD2B, HINT1, LMO4, MAX, MBD2, MBD3L2, MXD1, NCOR1, NCOR2, NFKBIA, NRIP1, PITX2, PIWIL4, PRDM4, PRMT6, RAN, RARA, RARG, RB1, RBL1, RXRB, RXRG, SALL4, SAP130, SAP30BP, SIN3A, SIN3B, SMAD7, SMARCA2, SMARCA4, SMARCA5, SMARCB1, SMARCC1, SMARCC2, SMARCD1, SMARCD2, SMARCD3, SMARCE1, SNW1, SPOCD1, SS18, SS18L1, TBL1X, TBL1XR1, TFCP2, TGIF1, TGIF2, TLE2, TLE3, TLE4, TTF1, UBE3A, XPO1, YY1, ZNF93.
- HDAC1 is functionally linked, without direction, to [same complex] COPS2, JAK2, MEF2D, NY-CO-41, SKI, SKIL, SUFU, TCF4, ZNFX1.
- HDAC1 is functionally linked, without direction, to [same reaction, shared input] HDAC3, PRMT5.
- HDAC1 is functionally linked, without direction, to [same reaction] CEBPB, HDAC5, HDAC7, LIN37, LIN52, LIN54, LIN9, MDM2, MECOM, NR2E1, NR3C1.
- HDAC1 is functionally linked, without direction, to [shared input] AATF, APC, BTRC, LDB1, MED1, TRRAP, WDR77.
- HDAC1 is inhibited by (-) [inhibition] CDKN2A.